MNXR167980: reaction in the MetaNetX namespace

Reaction: 1-O-methyl (5Z,8Z,10E,12R,14Z)-hydroperoxyiecosatetraenoate = 1-O-methyl-(5Z,8Z,11Z,14Z)-eicosatetraenoate + O2
Mass and charge balanced.
Compounds:
- 1-O-methyl (5Z,8Z,10E,12R,14Z)-hydroperoxyiecosatetraenoate (MNXM146851; chebi:78034), C21H34O4, charge 0, SMILES CCCCC/C=C\C[C@H](/C=C/C=C\C/C=C\CCCC(=O)OC)OO
- 1-O-methyl-(5Z,8Z,11Z,14Z)-eicosatetraenoate (MNXM728176; chebi:78033), C21H34O2, charge 0, SMILES CCCCC/C=C\C/C=C\C/C=C\C/C=C\CCCC(=O)OC
- O2 (MNXM735438; chebi:15379), O2, charge 0, SMILES O=O

The same reaction in each source database:
- Rhea 41311: 1-O-methyl-(5Z,8Z,11Z,14Z)-eicosatetraenoate + O2 = 1-O-methyl (5Z,8Z,10E,12R,14Z)-hydroperoxyiecosatetraenoate
